Targeting non-coding RNA H19: A potential therapeutic approach in pulmonary diseases
Targeting non-coding RNA H19: A potential therapeutic approach in pulmonary diseases. Jinghui Xie, et al. Front Pharmacol. 2022;13:978151. PMC9523668, F2

The mechanisms and related targets of H19 in lung diseases. H19 acts as a sponge for miR-140, miR-29b, and miR-196a to promote cellular fibrosis. H19 promotes cell hypertrophy by splicing to produce miR-675. H19 acts as a sponge for miR-21 and miR-181a to promote cell proliferation. H19 promotes inflammation by acting as a sponge for miR-17, miR-29b-3p, and miR-140-5p and regulating the PI3K/Akt pathway through epigenetic pathways. H19 regulates cell death by binding to YB1 and acting as a sponge for miR-22-3p and miR-19b-3p. H19 promotes cell carcinogenesis by acting as a sponge for microRNA107 and regulating EZH2 expression through epigenetic pathways. H19 acts as a miR-29b-3p, miR-148b-3p, and miR-484 sponge and regulates the expression of CDH1 promoter through epigenetic pathways to promote cancer cell proliferation and metastasis.

Text mining of the figure suggests these Homo sapiens genes: TGFB1, ACE, SMAD3, COL1A1, H19, MIR675, EZH2, RHOA, SIX1, RUNX2, STAT3, TLR4, HMGB1, FTH1, NLRP3, NF1, PTEN, FGF9, CDH1, ROCK2
Text mining of the figure suggests these Mus musculus genes: Tgfb1, Ace, Smad3, Col1a1, H19, Ezh2, Rhoa, Six1, Runx2, Stat3, Tlr4, Hmgb1, Fth1, Nlrp3, Nf1, Pten, Fgf9, Cdh1, Rock2
